Curated chemical-gene interactions, Comparative Toxicogenomics Database
Organism: Homo sapiens

Interactions in context:
- the compound binds to and affects the folding of MYC gene (PMID 15740131)

Compound: 5,10,15,20-(tetra(N-methyl-3-pyridyl))-26,28-diselenasapphyrin chloride (MeSH C499730)
